A compound

Properties
* Formula: C41H28O26
* Exact mass: 936.0869
* Mol weight: 936.64

Classification
* Phytochemical compounds > Others > Tannins and galloyl derivatives > Ellagitannins

This compound is Casuarinin.
KEGG compound C10213

Cross-references
* CAS: 79786-01-9
* PubChem: 12399
* ChEBI: 3462
* KNApSAcK: C00002910
* NIKKAJI: J393.174I
